A compound

## Reactions
  UDP-N-acetyl-alpha-D-glucosamine + beta-D-Galactosyl-(1->4)-N-acetyl-beta-D-glucosaminyl-(1->3)-beta-D-galactosyl-(1->4)-beta-D-glucosyl-(1<->1)-ceramide <=> UDP + this compound (R04659, EC 2.4.1.149)

Name of this compound: N-Acetyl-D-glucosaminyl-1,3-beta-D-galactosyl-1,4-N-acetyl-beta-D-glucosaminyl-1,3-beta-D-galactosyl-1,4-beta-D-glucosylceramide
KEGG compound C04938
